# GADD45A
Type: protein
Organism: Homo sapiens
Identifier: P24522
Protein name: Growth arrest and DNA damage-inducible protein GADD45 alpha

Curated causal relations that act on it:
- HNRNPU (Heterogeneous nuclear ribonucleoprotein U) stabilizes GADD45A by post transcriptional regulation (indirect).
  Evidence (PMID 17174306): In the present study, we show that hnRNP-U specifically enhances the expression of tumor necrosis factor alpha mRNA by increasing its stability, possibly through binding to the 3' untranslated region. We also show that hnRNP-U enhances the expression of several other genes as well, including GADD45A, HEXIM1, HOXA2, IER3, NHLH2, and ZFY, by binding to and stabilizing these mRNAs.
- TP53 (Cellular tumor antigen p53) increases the expression of GADD45A by transcriptional regulation (indirect).
  Evidence (PMID 23576563; Homo sapiens): P53 acetylated at k120 subsequently bound to the promoters of its target apoptotic genes, bax and gadd45, to promote their expression and lead to apoptosis.